NLRP14: innate immunity interactions
Curated in InnateDB. Organism: Homo sapiens.

- NLRP14 physically interacts with NLRP14 (physical interaction). x-ray crystallography, PMID 25004977